EC 2.7.7.27: glucose-1-phosphate adenylyltransferase (BRENDA) (part 1 of 15)
Reaction: ATP + alpha-D-glucose 1-phosphate = diphosphate + ADP-glucose
Class: Transferases > Transferring phosphorus-containing groups > Nucleotidyltransferases
Synonyms: adenosine 5'-diphosphate (ADP)-glucose pyrophosphorylase, adenosine 5'-diphosphate glucose pyrophosphorylase, adenosine diphosphate glucose pyrophosphorylase, adenosine diphosphoglucose pyrophosphorylase, adenosine-5'-diphosphoglucose pyrophosphorylase, adenylyltransferase, glucose 1-phosphate, ADP glucose pyrophosphorylase, ADP-Glc PPase, ADP-Glc pyrophosphorylase, ADP-glucose pyrophosphorylase, ADP-glucose synthase, ADP-glucose synthetase, ADPG pyrophosphorylase, ADPGlc PPase, ADPglucose pyrophosphorylase, AGP, AGP1, AGP2, AGPase, APS1, BT2, GlgC, OtaL, OtaS, SH2
BRENDA pathways: glycogen metabolism
KEGG pathways: Amino sugar and nucleotide sugar metabolism; Biosynthesis of secondary metabolites; Starch and sucrose metabolism
MetaCyc pathways: glucosylglycerol biosynthesis; glycogen biosynthesis I (from ADP-D-Glucose); starch biosynthesis

Protein in Solanum tuberosum: potato, var. Norchip [Sowokinos 1982, Sowokinos 1981]; studied in [Kleczkowski 1991, Preiss 1978, Ballicora 1995, Burger 2003, Jin 2005, Hwang 2005, Ballicora 2004, Cross 2004, Boehlein 2005, Hwang 2004, Kim 2007, Chen 2007, Hwang 2007, Georgelis 2008a, Hwang 2008, Boehlein 2008b, Kim 2009, Baris 2009, Kuhn 2013, Boehlein 2013]; cv. Desiree [La Cognata 1995]; P23509, AGPS2 (P55242) (P23509: small subunit; AGPS2 (P55242): LS2) [Zabawinski 2001]; P23509, AGPS2 (P55242), AGPS3 (P55243), AGPS1 (Q00081) (AGPS3 (P55243): LS3; AGPS1 (Q00081): LS1) [Crevillen 2003]; P23509 (SS) [Salamone 2000]; P23509 [Hwang 2006, Tuncel 2008]; chimeric enzyme containing N-terminus of Solanum tuberosum enzyme small subunit and C-terminus of Anabaena sp. small subunit and the inverse chimera [Iglesias 2006]; generation of hybrid enzymes using Solanum tuberosum large subunit and Arabidopsis thaliana small subunit and vice versa [Ventriglia 2007]; Solanum tuberosum L. cv. Desiree [Oliver 2008]; AGPS1 (Q00081) (fragment) [Georgelis 2009]; AGPS1 (Q00081) (large subunit) [Wakuta 2013]; AGPS1 (Q00081), P23509 (Q00081 i.e. large subunit, P23509 i.e. small subunit) [Cakir 2015]; AGPS1 (Q00081) (large subbunit) [Seferoglu 2014]
Reaction and mechanism in Solanum tuberosum: ATP + alpha-D-glucose 1-phosphate = diphosphate + ADP-alpha-D-glucose (the small and large subunits of the enzyme define the catalytic and regulatory subunits) [Ballicora 1995, Salamone 2000]
Natural substrates and products in Solanum tuberosum: ATP + alpha-D-glucose 1-phosphate <=> diphosphate + ADP-glucose (first unique reaction in synthesis of alpha-1,4-glucosidic linkage) [Preiss 1978]; ATP + alpha-D-glucose 1-phosphate <=> diphosphate + ADP-glucose (one of the main regulatory steps in starch biosynthesis in plants) [Preiss 1978]; ATP + alpha-D-glucose 1-phosphate <=> diphosphate + ADP-glucose (major regulated step in the bacterial glycogen biosynthesis pathway) [Preiss 1978]; ATP + alpha-D-glucose 1-phosphate -> diphosphate + ADP-glucose (one of the main regulatory steps in starch biosynthesis in plants) [La Cognata 1995]; ATP + alpha-D-glucose 1-phosphate -> diphosphate + ADP-glucose [Zabawinski 2001, Oliver 2008, Tuncel 2008, Georgelis 2009, Baris 2009]; ATP + alpha-D-glucose 1-phosphate -> diphosphate + ADP-glucose (key regulatory enzyme of starch biosynthesis) [Burger 2003]; ATP + alpha-D-glucose 1-phosphate -> diphosphate + ADP-glucose (ADP-glucose pyrophosphorylase catalyzes the first committed and rate-limiting step in starch biosynthesis) [Jin 2005]; ATP + alpha-D-glucose 1-phosphate -> diphosphate + ADP-glucose (first committed step in synthesis of ADP-glucose) [Ballicora 2004]; ATP + alpha-D-glucose 1-phosphate -> diphosphate + ADP-glucose (rate-limiting step in starch synthesis, both subunits are involved in the allosteric regulation of AGPase) [Cross 2004]; ATP + alpha-D-glucose 1-phosphate -> diphosphate + ADP-glucose (rate-limiting step in starch biosynthesis) [Boehlein 2005]; ATP + alpha-D-glucose 1-phosphate <=> ADP-D-glucose + diphosphate [Chen 2007, Hwang 2008, Boehlein 2008b]; ADP-glucose pyrophosphorylase catalyzes a rate-limiting step in starch synthesis [Georgelis 2008a]
Substrates and products in Solanum tuberosum: ATP + alpha-D-glucose 1-phosphate <=> diphosphate + ADP-glucose [Sowokinos 1982, Kleczkowski 1991, Preiss 1978]; ATP + alpha-D-glucose 1-phosphate -> diphosphate + ADP-glucose [Sowokinos 1981, Preiss 1978, La Cognata 1995, Ballicora 1995, Crevillen 2003, Salamone 2000, Burger 2003, Jin 2005, Ballicora 2004, Cross 2004, Boehlein 2005, Hwang 2007, Boehlein 2013, Wakuta 2013, Cakir 2015, Seferoglu 2014]; ATP + alpha-D-glucose 1-phosphate -> diphosphate + ADP-glucose (enzyme consists of two regulatory large subunits and two catalytic small subunits. Allosterism and catalysis are the products of an interplay between the regulatory large subunits and the catalytic small subunits that result in a synergistic response to the allosteric effectors and substrates) [Hwang 2005]; ATP + alpha-D-glucose 1-phosphate <=> ADP-D-glucose + diphosphate [Kim 2007, Hwang 2006]; diphosphate + ADP <=> ATP + alpha-D-glucose [Kim 2007, Hwang 2006]; 8-N3-ATP + alpha-D-glucose 1-phosphate <=> 8-N3-ADP-D-glucose + diphosphate (both the large and small subunit in the heterotetrameric form are labeled at equivalent rates with 8-N3-ATP, an analog which can readily substitute for ATP in catalysis) [Hwang 2008]; ATP + alpha-D-glucose 1-phosphate <=> ADP-D-glucose + diphosphate (the small subunit displays both catalytic and regulatory properties, the large subunit possesses catalytic and regulatory properties only when assembled with small subunit, the net properties of the heterotetrameric enzyme is a product of subunit synergy, overview) [Hwang 2008]; ATP + alpha-D-glucose 1-phosphate <=> ADP-D-glucose + diphosphate (substrate binding structure and kinetics, regulation of wild-type and mutant enzymes, mapping the polymorphic sites important in altered allosteric properties, overview) [Boehlein 2008b]; presence of 3-phosphoglycerate increases the velocity and the affinity for glucose 1-phosphate for the potato enzymes. Redox state does not affect kcat of the two potato isoforms. Without 3-phosphoglycerate the oxidized potato enzyme exhibits a rapid equilibrium random bi-bi mechanism with a dead end ternary complex [Boehlein 2013]
Cofactors in Solanum tuberosum: ATP [Oliver 2008, Tuncel 2008, Georgelis 2009, Baris 2009]
Metals and ions in Solanum tuberosum: Mg2+ (requirement) [Sowokinos 1982, Kleczkowski 1991, Preiss 1978]; Mg2+ (ADPglucose synthesis) [Sowokinos 1982]; Mg2+ [Salamone 2000, Chen 2007, Boehlein 2008b, Baris 2009]; Mg2+ (Km value 2.4 mM for wild-type) [Hwang 2007]
Activators (+) in Solanum tuberosum: 3-phosphoglycerate (allosteric activation) [Sowokinos 1982, Sowokinos 1981]; 3-phosphoglycerate (activation) [Sowokinos 1982, Sowokinos 1981, Kleczkowski 1991, Preiss 1978]; alpha-glycerol phosphate (activation, pyrophosphorolysis, not) [Sowokinos 1982]; D-fructose 1,6-bisphosphate (slight activation) [Sowokinos 1982, Sowokinos 1981]; D-fructose 1,6-bisphosphate (activation of ADP-glucose synthesis) [Sowokinos 1982]; D-ribose 5-phosphate (activation) [Sowokinos 1982, Sowokinos 1981]; D-ribose 5-phosphate (activation of ADP-glucose synthesis) [Sowokinos 1982]; DTT (activation) [Sowokinos 1982, Sowokinos 1981]; not: L-lactate, citrate [Sowokinos 1982, Sowokinos 1981]; not: oxaloacetate, L-malate [Sowokinos 1982, Sowokinos 1981]; not: 2-oxoglutarate [Sowokinos 1982]; phosphoenolpyruvate (activation) [Sowokinos 1982, Sowokinos 1981, Preiss 1978]; phosphoenolpyruvate (activation of pyrophosphorolysis) [Sowokinos 1982, Sowokinos 1981]; phosphoenolpyruvate (ADPglucose synthesis) [Sowokinos 1982]; pyruvate (not) [Sowokinos 1982, Sowokinos 1981]; 2,3-diphosphoglycerate (no activation) [Sowokinos 1981]; 2-deoxy-D-ribose 5-phosphate (activation, pyrophosphorolysis) [Sowokinos 1981]; 2-mercaptoethanol (activation, at high concentration) [Sowokinos 1981]; 2-phospho-D-glycerate (activation) [Sowokinos 1981]; 2-phospho-D-glycerate (slight activation) [Sowokinos 1981]; 2-phospho-D-glycerate (pyrophosphorolysis) [Sowokinos 1981]; alpha-glycerol phosphate [Sowokinos 1981]; cysteine (slight activation, at high concentration) [Sowokinos 1981]; D-fructose 1,6-bisphosphate (activation of pyrophosphorolysis) [Sowokinos 1981]; D-fructose 6-phosphate (activation) [Sowokinos 1981, Kleczkowski 1991, Preiss 1978]; D-fructose 6-phosphate (activation of pyrophosphorolysis) [Sowokinos 1981]; D-ribose 5-phosphate (activation of pyrophosphorolysis) [Sowokinos 1981]; DTT (kinetics) [Sowokinos 1981]; DTT (only slight activation in the presence of 3-phosphoglycerate) [Sowokinos 1981]; GSH (activation, at high concentration) [Sowokinos 1981]; no activation of pyrophosphorolysis [Sowokinos 1981]; 3-phosphoglycerate (strong) [Kleczkowski 1991]; ADP (activation, less effective than 3-phosphoglycerate) [Kleczkowski 1991]; AMP (activation, less effective than 3-phosphoglycerate) [Kleczkowski 1991]; D-fructose 1,6-bisphosphate [Kleczkowski 1991, Salamone 2000]; D-glucose 6-phosphate (activation) [Kleczkowski 1991]; pyridoxal 5'-phosphate (activation) [Kleczkowski 1991, Preiss 1978]
Activators (+) in Solanum tuberosum: 1,6-Hexanediol bisphosphate (activation) [Preiss 1978]; 2-keto-3-deoxy phosphogluconate (activation) [Preiss 1978]; 2-oxobutyrate (slight activation, pyruvate analog) [Preiss 1978]; 3-phosphoglycerate (pH-dependent) [Preiss 1978]; D-fructose 1,6-bisphosphate (allosteric activator) [Preiss 1978]; D-ribose 5-phosphate (D-fructose 6-phosphate analog) [Preiss 1978]; deoxyribose 5-phosphate (activation, D-fructose 6-phosphate analog) [Preiss 1978]; glyceraldehyde 3-phosphate [Preiss 1978]; Hydroxypyruvate (slight activation, pyruvate analog) [Preiss 1978]; NADPH [Preiss 1978]; pyridoxal 5'-phosphate (allosteric activator) [Preiss 1978]; sedoheptulose 1,7-diphosphate (activation) [Preiss 1978]; 3-phosphoglycerate (the homotetrameric small subunit has much lower affinity for activator than the heterotetrameric enzyme) [Ballicora 1995]; 3-phosphoglycerate [Salamone 2000, Ballicora 2004]; D-fructose 6-phosphate [Salamone 2000]; 3-phosphoglycerate (the activities of recombinant maize and recombinant potato enzyme are comparable in the presence of 10 mM 3-phosphoglycerate, however in absence of 3-phosphoglycerate and phosphate the maize enzyme exhibits approximately 20fold more activity than does potato enzyme, in presence of both 3-phosphoglycerate and phosphate the maize enzyme is 47fold active than is the potato enzyme) [Burger 2003]; 3-phosphoglycerate (activates) [Cross 2004]; 3-phosphoglycerate (50% activation of wild-type at 0.04 mM, of mutation P52L, large subunit, at 0.27 mM, of mutation P52L, large subunit, plus mutation L46F, small subunit at 0.1 mM, of mutation P52L, large subunit, plus mutation P112L, small subunit at 0.14 mM, of mutation P52L, large subunit, plus mutation P308L, small subunit at 0.006 mM, of mutation P52L, large subunit, plus mutation R350K, small subunit at 0.01 mM) [Kim 2007]; 3-phosphoglycerate (50% activation at 0.12 mM for wild-type, at 1.38 mM for mutant D157E, at 0.03 mM for mutant K41R of large subunit plus D143N of small subunit) [Hwang 2006]; 3-phosphoglycerate (in leaves and tubers 1.4-3.8fold, DTT decreases the activation, overview) [Chen 2007]; dithiothreitol (in absence of 3-phosphoglycerate, increase of acitivity for enzyme from tuber, no effect on enzyme from leaf) [Chen 2007]; 3-phosphoglycerate (50% of maximal activation for wild-type at 0.11 mM, for mutant P17L at 0.08 mM, for mutant P26L at 0.15 mM, for mutant P44L at 0.25 mM, for mutant P52L at 0.77 mM, for mutant P55L at 0.26 mM, for mutant P66L at 0.03 mM) [Hwang 2007]
Activators (+) in Solanum tuberosum: 3-phosphoglycerate (generation of hybrid enzymes using Solanum tuberosum large subunit and Arabidopsis thaliana small subunit. Hybrid potato small subunit with Arabidopsis large subunit APL1 is extremely sensitive against 3-phosphoglycerate and phosphate, while hybrid potato small subunit with Arabidosis large subunit APL2 is rather insensitive to both) [Ventriglia 2007]; 3-phosphoglycerate (allosterin activator) [Hwang 2008]; adenine [Oliver 2008]; redox-activation [Oliver 2008]; ADP-D-glucose (activation of mutant Mos(1-198) is reduced compared to the wild-type enzyme, overview) [Boehlein 2008b]; mutant Mos(1-198) naturally occurs in a semiactivated state in the absence of an activator [Boehlein 2008b]; 3-phosphoglycerate (3-PGA) [Tuncel 2008, Georgelis 2009]; sucrose (the activity of ibAGP1 promoter is sucrose inducible) [Kim 2009]; 3-Phosphoglyceric acid [Baris 2009]; 3-phosphoglycerate (activation kinetics. 50% of the maximal velocity at 0.054 mM) [Kuhn 2013]; fructose 1,6-bisphosphate (activation kinetics. 50% of the maximal velocity at 0.84 mM) [Kuhn 2013]; fructose 6-phosphate (activation kinetics. 50% of the maximal velocity at 1.5 mM) [Kuhn 2013]; glucose 6-phosphate (activation kinetics. 50% of the maximal velocity at 1.8 mM) [Kuhn 2013]; 3-phosphoglycerate (presence of 3-phosphoglycerate increases the velocity and the affinity for glucose 1-phosphate for the potato enzymes. Redox state does not affect kcat of the two potato isoforms. Without 3-phosphoglycerate the oxidized potato enzyme exhibits a rapid equilibrium random bi-bi mechanism with a dead end ternary complex. Activation constant Ka is 0.52 for the oxidized and 0.20 for the reduced enzyme and 0.03 for the chimeric enzyme) [Boehlein 2013]; fructose 6-phosphate (activation constant Ka is 9.8 for the oxidized and 20 for the reduced enzyme and 0.15 for the chimeric enzyme, respectively) [Boehlein 2013]; 3-phosphoglycerate (activation. A0.5 value and Hill coefficient for wild-type 0.076 mM and 1.0, large subunit mutant E38K 0.013 mM and 0.9, large subunit mutant G101N 0.023 mM and 1.0, large subunit mutant E38K/G101N 0.006 mM and 0.4) [Wakuta 2013]; 3-phosphoglycerate (A0.5 value for wild-type 0.28 mm, for large subunit E370G/small subunit wild-type 0.83 mM) [Seferoglu 2014]
Inhibitors (-) in Solanum tuberosum: ADP (less effective than phosphate) [Sowokinos 1982]; AMP (less effective than phosphate) [Sowokinos 1982]; cyclic-3',5'-AMP (less effective than phosphate) [Sowokinos 1982]; NADP+ (less effective than phosphate) [Sowokinos 1982]; phosphate (kinetics; strong) [Sowokinos 1982]; ADP [Sowokinos 1981]; AMP (not) [Sowokinos 1981]; NADP+ [Sowokinos 1981]; phosphate (strong) [Sowokinos 1981]; phosphate [Kleczkowski 1991, Ballicora 1995, Salamone 2000, Burger 2003, Ballicora 2004, Tuncel 2008, Wakuta 2013, Seferoglu 2014]; ADP (allosteric inhibitor; not) [Preiss 1978]; AMP (allosteric inhibitor; kinetics; not) [Preiss 1978]; phosphate (allosteric inhibitor; kinetics; plants, algae, cyanobacteriae) [Preiss 1978]; phosphoenolpyruvate [Preiss 1978]; trehalose phosphate [Preiss 1978]; phosphate (at 0.5 mM 3-phosphoglycerate, 50% inhibition of wild-type at 0.54 mM, of mutation P52L, large subunit, at 0.52 mM, of mutation P52L, large subunit, plus mutation L46F, small subunit at 0.61 mM, of mutation P52L, large subunit, plus mutation P112L, small subunit at 0.43 mM, of mutation P52L, large subunit, plus mutation P308L, small subunit at 2.5 mM, of mutation P52L, large subunit, plus mutation R350K, small subunit at 1.9 mM) [Kim 2007]; dithiothreitol (in presence of 3-phophoglycerate, decrease of acitivity for enzyme from tuber) [Chen 2007]; phosphate (allosteric inhibitor) [Hwang 2008]; phosphate (mutant Mos(1-198) is significantly inhibited in the absence of 3-phosphoglycerate even at low phosphate concentrations. Inhibition levels of wild-type and deletion mutants by phosphate, overview) [Boehlein 2008b]; inorganic phosphate [Georgelis 2009, Baris 2009]; ADP-alpha-D-glucose (in wild-type, competitive with ATP, noncompetitive with glucose 1-phosphate. In chimeric mutant, competitive with ATP, mixed type inhibition with glucose 1-phosphate) [Boehlein 2013]; diphosphate (in wild-type, mixed type inhibition with ATP, competitive with glucose 1-phosphate. In chimeric mutant, mixed type inhibition with ATP, competitive with glucose 1-phosphate) [Boehlein 2013]
Ki in Solanum tuberosum: 0.088 mM for phosphate (pH 7.5, 37°C, in absence of 3-phosphoglycerate) [Sowokinos 1981]; 0.12 mM for phosphate (pH 7.5, 37°C, in presence of 3-phosphoglycerate) [Sowokinos 1981]; 0.04 mM for phosphate (pH 8.0, 37°C, recombinant heterotetrameric enzyme, in absence of 3-phosphoglycerate) [Ballicora 1995]; 0.08 mM for phosphate (pH 8.0, 37°C, the small subunit of enzyme, in presence of 3 mM 3-phosphoglycerate) [Ballicora 1995]; 0.63 mM for phosphate (pH 8.0, 37°C, recombinant heterotetrameric enzyme, in presence of 3 mM 3-phosphoglycerate) [Ballicora 1995]; comparison of Ki of phosphate [Salamone 2000]; 1 mM for phosphate (the phosphate inhibition pattern of Mos(1-198) is complex and biphasic. Inhibition at relatively high phopshate concentrations is less than predicted at low phosphate concentrations, the calculated Ki for phosphate is about 1 mM before 50% inhibition and 36 mM after 50% inhibition. Inhibition kinetics of mutants in presence and absence of 3-phosphoglycerate) [Boehlein 2008b]; 1.4 mM for phosphate (wild-type enzyme, in presence of 3-phosphoglycerate) [Boehlein 2008b]; 8.7 mM for phosphate (mutant Mos(1-198), in presence of 3-phosphoglycerate) [Boehlein 2008b]; 0.025 mM for diphosphate (reduced wild-type, substrate glucose 1-phosphate, presence of 3-phosphoglycerate, pH 7.4, 37°C) [Boehlein 2013]; 0.045 mM for ADP-alpha-D-glucose (oxidized wild-type, substrate ATP, pH 7.4, 37°C) [Boehlein 2013]; 0.047 mM for diphosphate (oxidized wild-type, substrate ATP, presence of 3-phosphoglycerate, pH 7.4, 37°C) [Boehlein 2013]; 0.047 mM for diphosphate (oxidized wild-type, substrate glucose 1-phosphate, presence of 3-phosphoglycerate, pH 7.4, 37°C) [Boehlein 2013]; 0.047 mM for diphosphate (reduced wild-type, substrate ATP, presence of 3-phosphoglycerate, pH 7.4, 37°C) [Boehlein 2013]; 0.05 mM for ADP-alpha-D-glucose (chimeric mutant, substrate ATP, presence of 3-phosphoglycerate, pH 7.4, 37°C) [Boehlein 2013]; 0.083 mM for ADP-alpha-D-glucose (chimeric mutant, substrate glucose 1-phosphate, presence of 3-phosphoglycerate, pH 7.4, 37°C) [Boehlein 2013]; 0.09 mM for ADP-alpha-D-glucose (chimeric mutant, substrate glucose 1-phosphate, pH 7.4, 37°C) [Boehlein 2013]; 0.11 mM for ADP-alpha-D-glucose (oxidized wild-type, substrate glucose 1-phosphate, pH 7.4, 37°C) [Boehlein 2013]; 0.11 mM for ADP-alpha-D-glucose (oxidized wild-type, substrate glucose 1-phosphate, presence of 3-phosphoglycerate, pH 7.4, 37°C) [Boehlein 2013]; 0.13 mM for ADP-alpha-D-glucose (oxidized wild-type, substrate ATP, presence of 3-phosphoglycerate, pH 7.4, 37°C) [Boehlein 2013]
Ki in Solanum tuberosum: 0.14 mM for ADP-alpha-D-glucose (reduced wild-type, substrate ATP, presence of 3-phosphoglycerate, pH 7.4, 37°C) [Boehlein 2013]; 0.19 mM for ADP-alpha-D-glucose (chimeric mutant, substrate ATP, pH 7.4, 37°C) [Boehlein 2013]; 0.19 mM for diphosphate (oxidized wild-type, substrate glucose 1-phosphate, pH 7.4, 37°C) [Boehlein 2013]; 0.21 mM for ADP-alpha-D-glucose (reduced wild-type, substrate glucose 1-phosphate, presence of 3-phosphoglycerate, pH 7.4, 37°C) [Boehlein 2013]; 0.35 mM for diphosphate (chimeric mutant, substrate glucose 1-phosphate, presence of 3-phosphoglycerate, pH 7.4, 37°C) [Boehlein 2013]; 0.35 mM for diphosphate (reduced wild-type, substrate glucose 1-phosphate, pH 7.4, 37°C) [Boehlein 2013]; 0.36 mM for diphosphate (chimeric mutant, substrate ATP, pH 7.4, 37°C) [Boehlein 2013]; 0.44 mM for diphosphate (chimeric mutant, substrate glucose 1-phosphate, pH 7.4, 37°C) [Boehlein 2013]; 0.46 mM for ADP-alpha-D-glucose (reduced wild-type, substrate glucose 1-phosphate, pH 7.4, 37°C) [Boehlein 2013]; 0.55 mM for diphosphate (chimeric mutant, substrate ATP, presence of 3-phosphoglycerate, pH 7.4, 37°C) [Boehlein 2013]; 0.55 mM for diphosphate (reduced wild-type, substrate ATP, pH 7.4, 37°C) [Boehlein 2013]; 0.81 mM for diphosphate (oxidized wild-type, substrate ATP, pH 7.4, 37°C) [Boehlein 2013]
IC50 in Solanum tuberosum: 0.9 mM for phosphate (wild-type, pH 7.5, 37°C) [Wakuta 2013]; 2.6 mM for phosphate (large subunit mutant G101N, pH 7.5, 37°C) [Wakuta 2013]; 3.7 mM for phosphate (large subunit mutant E38K, pH 7.5, 37°C) [Wakuta 2013]; 8.9 mM for phosphate (large subunit mutant E38K/G101N, pH 7.5, 37°C) [Wakuta 2013]; 0.15 mM for phosphate (large subunit E370G/small subunit wild-type, presence of 1 mM 3-phosphoglycerate, pH 7.4, 37°C) [Seferoglu 2014]; 0.38 mM for phosphate (large subunit E370G/small subunit wild-type, presence of 2.5 mM 3-phosphoglycerate, pH 7.4, 37°C) [Seferoglu 2014]; 0.44 mM for phosphate (wild-type, presence of 1 mM 3-phosphoglycerate, pH 7.4, 37°C) [Seferoglu 2014]; 0.67 mM for phosphate (wild-type, presence of 2.5 mM 3-phosphoglycerate, pH 7.4, 37°C) [Seferoglu 2014]
KM in Solanum tuberosum: 0.14 mM for alpha-D-glucose 1-phosphate (pH 8.0, 37°C) [Sowokinos 1982, Ballicora 1995]; 0.19 mM for ATP (pH 8.0, 37°C) [Sowokinos 1982]; 0.24 mM for ADP-glucose (pH 8.0, 37°C) [Sowokinos 1982]; kinetic study [Sowokinos 1981, Preiss 1978]; 0.24 mM for ADP-glucose [Sowokinos 1981]; effect of activators on substrate kinetic parameters of bacterial enzymes [Preiss 1978]; 0.04 mM for alpha-D-glucose 1-phosphate (pH 8.0, 37°C, recombinant enzyme) [Ballicora 1995]; 0.25 mM for alpha-D-glucose 1-phosphate (pH 7.5, 37°C, mutant TG-15, kinetic study) [Salamone 2000]; 1.2 mM for ATP (pH 7.5, 37°C, mutant TG-15, kinetic study) [Salamone 2000]; KM-values for mosaic AGPases derived from protein motifs normally expressed in the Zea mays endosperm and the Solanum tuberosum tuber [Boehlein 2005]; 0.13 mM for alpha-D-glucose 1-phosphate (wild-type, 37°C, pH 7.0) [Kim 2007]; 0.17 mM for ATP (wild-type, 37°C, pH 7.0) [Kim 2007]; 0.21 mM for alpha-D-glucose 1-phosphate (mutation P52L, large subunit, plus mutation P112L, small subunit, 37°C, pH 7.0) [Kim 2007]; 0.22 mM for ATP (mutation P52L, large subunit, plus mutation P112L, small subunit, 37°C, pH 7.0) [Kim 2007]; 0.24 mM for ATP (mutation P52L, large subunit, plus mutation L46F, small subunit, 37°C, pH 7.0) [Kim 2007]; 0.24 mM for ATP (mutation P52L, large subunit, plus mutation P308L, small subunit, 37°C, pH 7.0) [Kim 2007]; 0.25 mM for ATP (mutation P52L, large subunit, 37°C, pH 7.0) [Kim 2007]; 0.29 mM for ATP (mutation P52L, large subunit, plus mutation R350K, small subunit, 37°C, pH 7.0) [Kim 2007]; 0.36 mM for alpha-D-glucose 1-phosphate (mutation P52L, large subunit, plus mutation L46F, small subunit, 37°C, pH 7.0) [Kim 2007]; 0.39 mM for alpha-D-glucose 1-phosphate (mutation P52L, large subunit, plus mutation P308L, small subunit, 37°C, pH 7.0) [Kim 2007]; 0.41 mM for alpha-D-glucose 1-phosphate (mutation P52L, large subunit, plus mutation R350K, small subunit, 37°C, pH 7.0) [Kim 2007]; 0.42 mM for alpha-D-glucose 1-phosphate (mutation P52L, large subunit, 37°C, pH 7.0) [Kim 2007]; 0.1 mM for alpha-D-glucose 1-phosphate (wild-type) [Hwang 2006]; 0.12 mM for alpha-D-glucose 1-phosphate (mutant D157N) [Hwang 2006]; 0.15 mM for alpha-D-glucose 1-phosphate (mutant D157E) [Hwang 2006]; 0.16 mM for alpha-D-glucose 1-phosphate (mutant G267S) [Hwang 2006]; 0.16 mM for alpha-D-glucose 1-phosphate (mutant Q127M) [Hwang 2006]; 0.17 mM for ATP (wild-type) [Hwang 2006]; 0.17 mM for alpha-D-glucose 1-phosphate (mutation K41R/T51K, large subunit, plus D143N, small subunit) [Hwang 2006]
KM in Solanum tuberosum: 0.18 mM for ATP (mutant Q127M) [Hwang 2006]; 0.19 mM for ATP (mutant K41R) [Hwang 2006]; 0.21 mM for ATP (mutant G267S) [Hwang 2006]; 0.22 mM for alpha-D-glucose 1-phosphate (mutant D157L) [Hwang 2006]; 0.22 mM for alpha-D-glucose 1-phosphate (mutant K41R/T51K) [Hwang 2006]; 0.24 mM for ATP (mutant G37A) [Hwang 2006]; 0.24 mM for alpha-D-glucose 1-phosphate (mutant K41R) [Hwang 2006]; 0.24 mM for ATP (mutant T51K) [Hwang 2006]; 0.25 mM for alpha-D-glucose 1-phosphate (mutant G37A) [Hwang 2006]; 0.26 mM for ATP (mutant G36A) [Hwang 2006]; 0.27 mM for ATP (mutant K41R/T51K) [Hwang 2006]; 0.3 mM for ATP (mutant T129V) [Hwang 2006]; 0.31 mM for ATP (mutant D143N, small subunit) [Hwang 2006]; 0.32 mM for ATP (mutant D157E) [Hwang 2006]; 0.32 mM for alpha-D-glucose 1-phosphate (mutant T51K) [Hwang 2006]; 0.35 mM for ATP (mutant A132F) [Hwang 2006]; 0.35 mM for ATP (mutation K41R/T51K, large subunit, plus D143N, small subunit) [Hwang 2006]; 0.36 mM for ATP (mutant A132V) [Hwang 2006]; 0.36 mM for ATP (mutant G128A) [Hwang 2006]; 0.38 mM for alpha-D-glucose 1-phosphate (mutation K41R, large subunit, plus D143N, small subunit) [Hwang 2006]; 0.39 mM for ATP (mutant A132D) [Hwang 2006]; 0.39 mM for ATP (mutant A132N) [Hwang 2006]; 0.4 mM for ATP (mutant D157L) [Hwang 2006]; 0.4 mM for alpha-D-glucose 1-phosphate (mutant G36A) [Hwang 2006]; 0.4 mM for ATP (mutation K41R, large subunit, plus D143N, small subunit) [Hwang 2006]; 0.43 mM for ATP (mutant T129V/A132V) [Hwang 2006]; 0.43 mM for ATP (mutation T51K, large subunit, plus D143N, small subunit) [Hwang 2006]; 0.44 mM for alpha-D-glucose 1-phosphate (mutant G128A) [Hwang 2006]; 0.46 mM for ATP (mutant G128L) [Hwang 2006]; 0.47 mM for alpha-D-glucose 1-phosphate (mutant G267L) [Hwang 2006]; 0.54 mM for alpha-D-glucose 1-phosphate (mutant T129V) [Hwang 2006]; 0.57 mM for ATP (mutant G267L) [Hwang 2006]; 0.58 mM for ATP (mutant D157N) [Hwang 2006]; 0.63 mM for alpha-D-glucose 1-phosphate (mutant A132N) [Hwang 2006]; 0.64 mM for alpha-D-glucose 1-phosphate (mutant A132D) [Hwang 2006]; 0.71 mM for alpha-D-glucose 1-phosphate (mutant G128L) [Hwang 2006]; 0.81 mM for alpha-D-glucose 1-phosphate (mutant A132V) [Hwang 2006]; 0.88 mM for alpha-D-glucose 1-phosphate (mutant T129V/A132V) [Hwang 2006]; 0.97 mM for alpha-D-glucose 1-phosphate (mutant A132F) [Hwang 2006]; 1.01 mM for alpha-D-glucose 1-phosphate (mutation T51K, large subunit, plus D143N, small subunit) [Hwang 2006]; 0.09 mM for alpha-D-glucose 1-phosphate (mutant P26L, 37°C) [Hwang 2007]
KM in Solanum tuberosum: 0.12 mM for alpha-D-glucose 1-phosphate (wild-type, 37°C) [Hwang 2007]; 0.14 mM for alpha-D-glucose 1-phosphate (mutant P55L, 37°C) [Hwang 2007]; 0.14 mM for alpha-D-glucose 1-phosphate (mutant P66L, 37°C) [Hwang 2007]; 0.15 mM for alpha-D-glucose 1-phosphate (mutant P52L, 37°C) [Hwang 2007]; 0.16 mM for alpha-D-glucose 1-phosphate (mutant P17L, 37°C) [Hwang 2007]; 0.19 mM for ATP (wild-type, 37°C) [Hwang 2007]; 0.2 mM for ATP (mutant P66L, 37°C) [Hwang 2007]; 0.21 mM for ATP (mutant P17L, 37°C) [Hwang 2007]; 0.27 mM for ATP (mutant P52L, 37°C) [Hwang 2007]; 0.33 mM for ATP (mutant P55L, 37°C) [Hwang 2007]; 0.68 mM for ATP (mutant P44L, 37°C) [Hwang 2007]; 0.83 mM for alpha-D-glucose 1-phosphate (mutant P44L, 37°C) [Hwang 2007]; kinetics of wild-type and mutant large subunits, overview [Hwang 2008]; 0.018 mM for ATP (pH 7.4, 37°C, mutant Mos(1-198), in absence of 3-phosphoglycerate) [Boehlein 2008b]; 0.039 mM for ATP (pH 7.4, 37°C, mutant Mos(1-198, 430-475), in absence of 3-phosphoglycerate) [Boehlein 2008b]; 0.04 mM for ATP (pH 7.4, 37°C, mutant Mos(1-198, 377-429), in absence of 3-phosphoglycerate) [Boehlein 2008b]; 0.04 mM for ATP (pH 7.4, 37°C, mutant Mos(1-376), in absence of 3-phosphoglycerate) [Boehlein 2008b]; 0.044 mM for ATP (pH 7.4, 37°C, mutant Mos(1-277), in absence of 3-phosphoglycerate) [Boehlein 2008b]; 0.051 mM for ATP (pH 7.4, 37°C, mutant Mos(1-198), in presence of 3-phosphoglycerate) [Boehlein 2008b]; 0.056 mM for ATP (pH 7.4, 37°C, mutant Mos(1-198, 377-475), in absence of 3-phosphoglycerate) [Boehlein 2008b]; 0.074 mM for ATP (pH 7.4, 37°C, wild-type enzyme, in presence of 3-phosphoglycerate) [Boehlein 2008b]; 0.075 mM for ATP (pH 7.4, 37°C, wild-type enzyme, in absence of 3-phosphoglycerate) [Boehlein 2008b]; 0.017 mM for alpha-D-glucose 1-phosphate (chimeric enzyme, pH 7.4, 37°C, presence of 3-phosphoglycerate) [Boehlein 2013]; 0.05 mM for alpha-D-glucose 1-phosphate (reduced wild-type, pH 7.4, 37°C, presence of 3-phosphoglycerate) [Boehlein 2013]; 0.053 mM for ATP (chimeric enzyme, pH 7.4, 37°C, presence of 3-0.040 phosphoglycerate) [Boehlein 2013]; 0.1 mM for alpha-D-glucose 1-phosphate (oxidized wild-type, pH 7.4, 37°C, presence of 3-phosphoglycerate) [Boehlein 2013]; 0.13 mM for ATP (oxidized wild-type, pH 7.4, 37°C, presence of 3-phosphoglycerate) [Boehlein 2013]; 0.17 mM for ATP (oxidized wild-type, pH 7.4, 37°C) [Boehlein 2013]; 0.17 mM for ATP (oxidized wild-type, pH 7.4, 37°C, presence of phosphate) [Boehlein 2013]

References:
[Sowokinos 1982] Sowokinos, J.R.; Preiss, J. Pyrophphosphorylases in Solanum tuberosum, III. Purification, physical, and catalytic properties of ADPglucose pyrophophorylase in potatoes (1982), Plant Physiol., 69, 1459-1466.
[Sowokinos 1981] Sowokinos, J.R. Pyrophphosphorylases in Solanum tuberosum, II. Catalytic properties an reguation of ADP-glucose and UDP-glucose pyrophosphorylase activities in potatoes (1981), Plant Physiol., 68, 924-929.
[Kleczkowski 1991] Kleczkowski, L.A.; Villand, P.; Lönneborg, A.; Olsen O.A.; Lüthi, E. Plant ADP-glucose pyrophosphoylase - recent advances and biotechnological perspectives (1991), Z. Naturforsch. C, 46c, 605-612.
[Preiss 1978] Preiss, J. Regulation of adenosine diphosphate glucose pyrophosphorylase (1978), Adv. Enzymol. Relat. Areas Mol. Biol., 46, 317-381.
[La Cognata 1995] La Cognata, U.; Willmitzer, L.; Müller-Röber, B. Molecular cloning and characterization of novel isoforms of potato ADP-glucose pyrophosphorylase (1995), Mol. Gen. Genet., 246, 538-548.
[Ballicora 1995] Ballicora, M.A.; Laughlin, M.J.; Fu, Y.; Okita, T.W.; Barry, G.F.; Preiss, J. Adenosine 5'-diphosphate-glucose pyrophosphorylase from potato tuber. Significance of the N terminus of the small subunit for catalytic properties and heat stability (1995), Plant Physiol., 109, 245-251.
[Zabawinski 2001] Zabawinski, C.; Van Den Koornhuyse, N.; D'Hulst, C.; Schlichting, R.; Giersch, C.; Delrue, B.; Lacroix, J.M.; Preiss, J.; Ball, S. Starchless mutants of Chlamydomonas reinhardtii lack the small subunit of a heterotetrameric ADP-glucose pyrophosphorylase (2001), J. Bacteriol., 183, 1069-1077.
[Crevillen 2003] Crevillen, P.; Ballicora, M.A.; Merida, A.; Preiss, J.; Romero, J.M. The different large subunit isoforms of Arabidopsis thaliana ADP-glucose pyrophosphorylase confer distinct kinetic and regulatory properties to the heterotetrameric enzyme (2003), J. Biol. Chem., 278, 28508-28515.
[Salamone 2000] Salamone, P.R.; Greene, T.W.; Kavakli, I.H.; Okita, T.W. Isolation and characterization of a higher plant ADP-glucose pyrophosphorylase small subunit homotetramer (2000), FEBS Lett., 482, 113-118.
[Burger 2003] Burger, B.T.; Cross, J.M.; Shaw, J.R.; Caren, J.R.; Greene, T.W.; Okita, T.W.; Hannah, L.C. Relative turnover numbers of maize endosperm and potato tuber ADP-glucose pyrophosphorylases in the absence and presence of 3-phosphoglyceric acid (2003), Planta, 217, 449-456.
[Jin 2005] Jin, X.; Ballicora, M.A.; Preiss, J.; Geiger, J.H. Crystal structure of potato tuber ADP-glucose pyrophosphorylase (2005), EMBO J., 24, 694-704.
[Hwang 2005] Hwang, S.K.; Salamone, P.R.; Okita, T.W. Allosteric regulation of the higher plant ADP-glucose pyrophosphorylase is a product of synergy between the two subunits (2005), FEBS Lett., 579, 983-990.
[Ballicora 2004] Ballicora, M.A.; Iglesias, A.A.; Preiss, J. ADP-glucose pyrophosphorylase: A regulatory enzyme for plant starch synthesis (2004), Photosynth. Res., 79, 1-24.
[Cross 2004] Cross, J.M.; Clancy, M.; Shaw, J.R.; Greene, T.W.; Schmidt, R.R.; Okita, T.W.; Hannah, L.C. Both subunits of ADP-glucose pyrophosphorylase are regulatory (2004), Plant Physiol., 135, 137-144.
[Boehlein 2005] Boehlein, S.K.; Sewell, A.K.; Cross, J.; Stewart, J.D.; Hannah, L.C. Purification and characterization of adenosine diphosphate glucose pyrophosphorylase from maize/potato mosaics (2005), Plant Physiol., 138, 1552-1562.
[Hwang 2004] Hwang, S.K.; Salamone, P.R.; Kavakli, H.; Slattery, C.J.; Okita, T.W. Rapid purification of the potato ADP-glucose pyrophosphorylase by polyhistidine-mediated chromatography (2004), Protein Expr. Purif., 38, 99-107.
[Kim 2007] Kim, D.; Hwang, S.K.; Okita, T.W. Subunit interactions specify the allosteric regulatory properties of the potato tuber ADP-glucose pyrophosphorylase (2007), Biochem. Biophys. Res. Commun., 362, 301-306.
[Hwang 2006] Hwang, S.K.; Hamada, S.; Okita, T.W. ATP binding site in the plant ADP-glucose pyrophosphorylase large subunit (2006), FEBS Lett., 580, 6741-6748.
[Chen 2007] Chen, L.S.; Qi, Y.P. Dithiothreitol decreases in vitro activity of ADP-glucose pyrophosphorylase from leaves of apple (Malus domestica Borkh.) and many other plant species (2007), Phytochem. Anal., 18, 300-305.
[Hwang 2007] Hwang, S.K.; Hamada, S.; Okita, T.W. Catalytic implications of the higher plant ADP-glucose pyrophosphorylase large subunit (2007), Phytochemistry, 68, 464-477.
[Iglesias 2006] Iglesias, A.A.; Ballicora, M.A.; Sesma, J.I.; Preiss, J. Domain swapping between a cyanobacterial and a plant subunit ADP-glucose pyrophosphorylase (2006), Plant Cell Physiol., 47, 523-530.
[Ventriglia 2007] Ventriglia, T.; Ballicora, M.A.; Crevillen, P.; Preiss, J.; Romero, J.M. Regulatory properties of potato-Arabidopsis hybrid ADP-glucose pyrophosphorylase (2007), Plant Cell Physiol., 48, 875-880.
[Georgelis 2008a] Georgelis, N.; Braun, E.L.; Hannah, L.C. Duplications and functional divergence of ADP-glucose pyrophosphorylase genes in plants (2008), BMC Evol. Biol., 8, 232.
[Hwang 2008] Hwang, S.K.; Nagai, Y.; Kim, D.; Okita, T.W. Direct appraisal of the potato tuber ADP-glucose pyrophosphorylase large subunit in enzyme function by study of a novel mutant form (2008), J. Biol. Chem., 283, 6640-6647.
[Oliver 2008] Oliver, S.N.; Tiessen, A.; Fernie, A.R.; Geigenberger, P. Decreased expression of plastidial adenylate kinase in potato tubers results in an enhanced rate of respiration and a stimulation of starch synthesis that is attributable to post-translational redox-activation of ADP-glucose pyrophosphorylase (2008), J. Exp. Bot., 59, 315-325.
[Boehlein 2008b] Boehlein, S.K.; Shaw, J.R.; Stewart, J.D.; Hannah, L.C. Characterization of an autonomously activated plant adenosine diphosphate glucose pyrophosphorylase (2008), Plant Physiol., 149, 318-326.
[Tuncel 2008] Tuncel, A.; Kavakli, I.H.; Keskin, O. Insights into subunit interactions in the heterotetrameric structure of potato ADP-glucose pyrophosphorylase (2008), Biophys. J., 95, 3628-3639.
[Kim 2009] Kim, T.W.; Goo, Y.M.; Lee, C.H.; Lee, B.H.; Bae, J.M.; Lee, S.W. The sweet potato ADP-glucose pyrophosphorylase gene (ibAGP1) promoter confers high-level expression of the GUS reporter gene in the potato tuber (2009), C. R. Biol., 332, 876-885.
[Georgelis 2009] Georgelis, N.; Shaw, J.R.; Hannah, L.C. Phylogenetic analysis of ADP-glucose pyrophosphorylase subunits reveals a role of subunit interfaces in the allosteric properties of the enzyme (2009), Plant Physiol., 151, 67-77.
[Baris 2009] Baris, I.; Tuncel, A.; Ozber, N.; Keskin, O.; Kavakli, I.H. Investigation of the interaction between the large and small subunits of potato ADP-glucose pyrophosphorylase (2009), PLoS Comput. Biol., 5, e1000546.
[Kuhn 2013] Kuhn, M.; Figueroa, C.; Iglesias, A.; Ballicora, M. The ancestral activation promiscuity of ADP-glucose pyrophosphorylases from oxygenic photosynthetic organisms (2013), BMC Evol. Biol., 13, 51.
[Boehlein 2013] Boehlein, S.K.; Shaw, J.R.; Hwang, S.K.; Stewart, J.D.; Curtis Hannah, L. Deciphering the kinetic mechanisms controlling selected plant ADP-glucose pyrophosphorylases (2013), Arch. Biochem. Biophys., 535, 215-226.
[Wakuta 2013] Wakuta, S.; Shibata, Y.; Yoshizaki, Y.; Saburi, W.; Hamada, S.; Ito, H.; Hwang, S.K.; Okita, T.W.; Matsui, H. Modulation of allosteric regulation by E38K and G101N mutations in the potato tuber ADP-glucose pyrophosphorylase (2013), Biosci. Biotechnol. Biochem., 77, 1854-1859.
[Cakir 2015] Cakir, B.; Tuncel, A.; Green, A.R.; Koper, K.; Hwang, S.K.; Okita, T.W.; Kang, C. Substrate binding properties of potato tuber ADP-glucose pyrophosphorylase as determined by isothermal titration calorimetry (2015), FEBS Lett., 589, 1444-1449.
[Seferoglu 2014] Seferoglu, A.B.; Koper, K.; Can, F.B.; Cevahir, G.; Kavakli, I.H. Enhanced heterotetrameric assembly of potato ADP-glucose pyrophosphorylase using reverse genetics (2014), Plant Cell Physiol., 55, 1473-1483.